uS2/RPSA reducing FMDV replication by suppressing the activation of the MAPK signaling pathway
The Influence of Extra-Ribosomal Functions of Eukaryotic Ribosomal Proteins on Viral Infection. Zhongwei Zhao, et al. Biomolecules. 2024 Dec;14(12). PMC11674327, F2

uS2/RPSA reducing FMDV replication by suppressing the activation of the MAPK signaling pathway. uS2/RPSA significantly reduces the FMDV-induced phosphorylation of JNK1/2, ERK1/2, and p38, thereby preventing viral replication. FMDV VP1 interacts with uS2/RPSA to abrogate the uS2/RPSA-mediated suppressive role in MAPK pathway activation. (Produced using Figdraw 2.0)

Automatic matches of the figure's words to Homo sapiens gene names (unchecked): MAPK1, MAPK3, MAPK11, MAPK12, MAPK13, MAPK14, MAPK8, MAPK9, MAPK10, KRAS, HRAS, NRAS, GRB2, MAP2K4, MAP2K2, MAP2K1, MAP2K3, MAP2K6, CRK, AIMP2, GRAP2, AHSA1, POLDIP2, RPSA, USH2A
